EC 4.8.1.2: aliphatic aldoxime dehydratase (BRENDA) (part 1 of 2)
KEGG pathways: Biosynthesis of secondary metabolites; Cyanoamino acid metabolism; Microbial metabolism in diverse environments
MetaCyc pathways: aldoxime degradation; prunasin and amygdalin biosynthesis
BRENDA pathways: degradation of aromatic, nitrogen containing compounds

Oinuma, K-I.; Hashimoto, Y.; Konishi, K.; Goda, M.; Noguchi, T.; Higashibata, H.; Kobayashi, M. Novel aldoxime dehydratase involved in carbon-nitrogen triple bond synthesis of Pseudomonas chlororaphis B23: Sequencing, gene expression, purification and characterization (2003), J. Biol. Chem., 278, 29600-29608.
Organisms: Pseudomonas chlororaphis, Pseudomonas chlororaphis B23
Protein: oxdA (Q7WSJ4) (B23) [Pseudomonas chlororaphis, Pseudomonas chlororaphis B23]
Natural substrates and products: involved in carbon-nitrogen triple bond synthesis, responsible for the metabolism of aldoxime in vivo [Pseudomonas chlororaphis, Pseudomonas chlororaphis B23]
Substrates and products: (E/Z)-acetaldoxime -> acetonitrile + H2O [Pseudomonas chlororaphis, Pseudomonas chlororaphis B23]; (E/Z)-n-butyraldoxime -> n-butyronitrile + H2O (best substrate, accepts both the E- and the Z-forms of butyraldoxime as substrates; product: butyronitrile does not act as substrate) [Pseudomonas chlororaphis, Pseudomonas chlororaphis B23]; (E/Z)-pyridine-2-aldoxime -> pyridine-2-nitrile + H2O (poor substrate) [Pseudomonas chlororaphis]; aliphatic aldoxime -> aliphatic nitrile + H2O (strong preference of aliphatic aldoximes over aromatic aldoximes) [Pseudomonas chlororaphis, Pseudomonas chlororaphis B23]; an aliphatic aldoxime -> an aliphatic nitrile + H2O [Pseudomonas chlororaphis, Pseudomonas chlororaphis B23]; not: butyronitrile, aromatic aldoximes, such as benzaldoxime, isonitrosoacetophenone, and pyridine-4-aldoxime [Pseudomonas chlororaphis, Pseudomonas chlororaphis B23]
Cofactors: no requirement of FMN [Pseudomonas chlororaphis]; protoheme IX (hemoprotein, the heme iron of the active enzyme is in the ferrous state, carries protoheme IX as the prosthetic group, 0.69 mol heme per mol of subunit) [Pseudomonas chlororaphis]
Metals and ions: Ca2+ (contains 1.58 mol Ca2+ per mol of homodimeric OxdA, may act as another cofactor) [Pseudomonas chlororaphis]; Fe2+ (contains 1.62 mol iron per mol of homodimeric OxdA, present in the heme molecule, the heme iron of the active enzyme is in the ferrous state) [Pseudomonas chlororaphis]
Activators (+): Na2S2O4 (requirement of a reducing agent for activity) [Pseudomonas chlororaphis]
Inhibitors (-): 5,5'-dithiobis-2-nitrobenzoate (weak inhibition) [Pseudomonas chlororaphis]; AgNO3 (very sensitive to, concentration-dependent, 1 mM, 85.8% inhibition) [Pseudomonas chlororaphis]; CO (49% inhibition) [Pseudomonas chlororaphis]; diethyldithiocarbamate (1 mM, 40.6% inhibition) [Pseudomonas chlororaphis]; hydroxylamine (concentration-dependent, 1 mM, 100% inhibition) [Pseudomonas chlororaphis]; iodoacetate (weak inhibition) [Pseudomonas chlororaphis]; KCN (1 mM, 41.3% inhibition) [Pseudomonas chlororaphis]; not inhibited by chelating agents, such as 2,2-dipyridyl, o-phenanthroline, 8-hydroxyquinoline, EDTA, and by phenylmethanesulfonyl fluoride, diisopropyl fluorophosphate [Pseudomonas chlororaphis]; N-ethylmaleimide (weak inhibition) [Pseudomonas chlororaphis]; p-chloromercuribenzoate (weak inhibition) [Pseudomonas chlororaphis]; phenylhydrazine (1 mM, 71.1% inhibition) [Pseudomonas chlororaphis]
KM: 0.25 mM for (E/Z)-n-butyraldoxime (pH 7, 30°C) [Pseudomonas chlororaphis]; 3.4 mM for (E/Z)-pyridine-2-aldoxime (pH 7, 30°C) [Pseudomonas chlororaphis]; 11 mM for (E/Z)-acetaldoxime (pH 7, 30°C) [Pseudomonas chlororaphis]
kcat: 5.4 s-1 for (E/Z)-pyridine-2-aldoxime (pH 7, 30°C) [Pseudomonas chlororaphis]; 324 s-1 for (E/Z)-n-butyraldoxime (pH 7, 30°C) [Pseudomonas chlororaphis]; 336 s-1 for (E/Z)-acetaldoxime (pH 7, 30°C) [Pseudomonas chlororaphis]
Specific activity: 0.758 µmol/min/mg (pH 7, 30°C, butyraldoxime as substrate, under aerobic conditions) [Pseudomonas chlororaphis]; 197 µmol/min/mg (pH 7, 30°C, butyraldoxime as substrate, under anaerobic reduced conditions, OxdA reduced by Na2S2O4) [Pseudomonas chlororaphis]
Subunits: homodimer (2 * 40127, calculated from the amino acid sequence, 2 * 38000, SDS-PAGE) [Pseudomonas chlororaphis]
Molecular weight: 38000 Da (2 * 40127, calculated from the amino acid sequence, 2 * 38000, SDS-PAGE) [Pseudomonas chlororaphis]; 40127 Da (2 * 40127, calculated from the amino acid sequence, 2 * 38000, SDS-PAGE) [Pseudomonas chlororaphis]; 76200 Da (OxdA reduced by Na2S2O4, gel filtration) [Pseudomonas chlororaphis]; 76400 Da (OxdA without reducing conditions, gel filtration) [Pseudomonas chlororaphis]
pH optimum: maximum at pH 5.5, another high activity level occurs at pH 9.4 [Pseudomonas chlororaphis]; 5.5 [Pseudomonas chlororaphis]
pH range: 5-10 (active over a broad pH-range) [Pseudomonas chlororaphis]
Temperature optimum: 45 °C [Pseudomonas chlororaphis]
Thermal stability: 20 °C (after 15 min preincubation OxdA is reduced by Na2S2O4, under anaerobic conditions, 100% of enzyme activity) [Pseudomonas chlororaphis]; 25 °C (after 15 min preincubation OxdA is reduced by Na2S2O4, under anaerobic conditions, 94% of enzyme activity) [Pseudomonas chlororaphis]; 30 °C (after 15 min preincubation OxdA is reduced by Na2S2O4, under anaerobic conditions, 91% of enzyme activity) [Pseudomonas chlororaphis]; 35 °C (after 15 min preincubation OxdA is reduced by Na2S2O4, under anaerobic conditions, 78% of enzyme activity) [Pseudomonas chlororaphis]; 40 °C (after 15 min preincubation OxdA is reduced by Na2S2O4, under anaerobic conditions, 51% of enzyme activity) [Pseudomonas chlororaphis]; 45 °C (after 15 min preincubation OxdA is reduced by Na2S2O4, under anaerobic conditions, 14% of enzyme activity) [Pseudomonas chlororaphis]; 50 °C (after 15 min preincubation OxdA is reduced by Na2S2O4, under anaerobic conditions, 3.2% of enzyme activity) [Pseudomonas chlororaphis]
Cloning: oxdA gene, overexpression in Escherichia coli BL21-Codon-Plus(DE3)-RIL, sequencing, gene cluster organisation [Pseudomonas chlororaphis]
Purification: recombinant OxdA [Pseudomonas chlororaphis]
Names used: aldoxime dehydratase [Pseudomonas chlororaphis]; OxdA [Pseudomonas chlororaphis]

Xie, S.X.; Kato, Y.; Komeda, H.; Yoshida, S.; Asano, Y. A gene cluster responsible for alkylaldoxime metabolism coexisting with nitrile hydratase and amidase in Rhodococcus globerulus A-4 (2003), Biochemistry, 42, 12056-12066.
Organisms: Rhodococcus globerulus, Rhodococcus globerulus A-4
Protein: oxd (Q76EV4) [Rhodococcus globerulus, Rhodococcus globerulus A-4]
Natural substrates and products: alkylaldoxime -> alkylnitrile + H2O (responsible for the metabolism of alkylaldoxime) [Rhodococcus globerulus]
Substrates and products: (E)-pyridine-3-aldoxime -> pyridine-3-nitrile + H2O (not Z-form, poor substrate, 0.78% of the activity with (E/Z)-cyclohexanecarboxaldehyde oxime) [Rhodococcus globerulus]; (E/Z)-2-phenylpropionaldoxime -> 2-phenylpropiononitrile + H2O (5.23% of the activity with (E/Z)-cyclohexanecarboxaldehyde oxime) [Rhodococcus globerulus]; (E/Z)-cyclohexanecarboxaldehyde oxime -> ? (best substrate) [Rhodococcus globerulus, Rhodococcus globerulus A-4]; (E/Z)-indoleacetaldoxime -> indoleacetonitrile + H2O (7.29% of the activity with (E/Z)-cyclohexanecarboxaldehyde oxime) [Rhodococcus globerulus]; (E/Z)-isobutyraldoxime -> isobutyronitrile + H2O (26.5% of the activity with (E/Z)-cyclohexanecarboxaldehyde oxime) [Rhodococcus globerulus]; (E/Z)-isocapronaldoxime -> isocaprononitrile + H2O (88.3% of the activity with (E/Z)-cyclohexanecarboxaldehyde oxime) [Rhodococcus globerulus]; (E/Z)-isovaleraldoxime -> isovaleronitrile + H2O (58.6% of the activity with (E/Z)-cyclohexanecarboxaldehyde oxime) [Rhodococcus globerulus]; (E/Z)-mandelaldoxime -> mandelonitrile + H2O (3.09% of the activity with (E/Z)-cyclohexanecarboxaldehyde oxime) [Rhodococcus globerulus]; (E/Z)-n-butyraldoxime -> n-butyronitrile + H2O (48.9% of the activity with (E/Z)-cyclohexanecarboxaldehyde oxime) [Rhodococcus globerulus, Rhodococcus globerulus A-4]; (E/Z)-n-capronaldoxime -> n-caprononitrile + H2O (64.2% of the activity with (E/Z)-cyclohexanecarboxaldehyde oxime) [Rhodococcus globerulus]; (E/Z)-n-valeraldoxime -> n-valeronitrile + H2O (39.3% of the activity with (E/Z)-cyclohexanecarboxaldehyde oxime) [Rhodococcus globerulus, Rhodococcus globerulus A-4]; (E/Z)-propionaldoxime -> propiononitrile + H2O (7.76% of the activity with (E/Z)-cyclohexanecarboxaldehyde oxime) [Rhodococcus globerulus]; (Z)-3-phenylpropionaldoxime -> 3-phenylpropiononitrile + H2O (67.3% of the activity with (E/Z)-cyclohexanecarboxaldehyde oxime) [Rhodococcus globerulus]; (Z)-phenylacetaldoxime -> phenylacetonitrile + H2O (26.6% of the activity with (E/Z)-cyclohexanecarboxaldehyde oxime) [Rhodococcus globerulus, Rhodococcus globerulus A-4]; aldoxime -> nitrile + H2O (wide range of substrates, aliphatic aldoximes are more effective substrates than arylalkyl aldoximes, aromatic aldoximes are also dehydrated) [Rhodococcus globerulus, Rhodococcus globerulus A-4]
Cofactors: heme b (prosthetic group, protoheme IX, heme iron is present in a reduced form, contains 0.37 mol heme per mol of enzyme) [Rhodococcus globerulus]; protoheme IX (prosthetic group, heme b, heme iron is present in a reduced form, contains 0.37 mol heme per mol of enzyme) [Rhodococcus globerulus]
Metals and ions: Cd2+ (activates at 0.1 mM, strong inhibition at 1 mM) [Rhodococcus globerulus]; Co2+ (activates at 0.1 mM, strong inhibition at 1 mM) [Rhodococcus globerulus]; Cu+ (activates at 0.1 mM, strong inhibition at 1 mM) [Rhodococcus globerulus]; Cu2+ (activates at 0.1 mM, strong inhibition at 1 mM) [Rhodococcus globerulus]; Fe2+ (heme iron is present in a reduced form, 1 mM, activates) [Rhodococcus globerulus]; Fe3+ (1 mM, activates) [Rhodococcus globerulus]; Zn2+ (activates at 0.1 mM, strong inhibition at 1 mM) [Rhodococcus globerulus]
Activators (+): 2-mercaptoethanol (activates, (Z)-phenylacetaldoxime dehydration, 1 mM, 2.13fold) [Rhodococcus globerulus]; cysteamine (activates, (Z)-phenylacetaldoxime dehydration, 1 mM, 3.93fold) [Rhodococcus globerulus]; duroquinone (activates) [Rhodococcus globerulus]; FAD (1 mM, 1.2fold activation in presence of Na2S, 4.5fold in absence of Na2S) [Rhodococcus globerulus]; FMN (1 mM, 1.7fold activation in presence of Na2S, 2.4fold in absence of Na2S) [Rhodococcus globerulus]; L-cysteine (activates, (Z)-phenylacetaldoxime dehydration, 1 mM, 2.39fold) [Rhodococcus globerulus]; not activated by NaHSO3, Na2SO4, NaHSO4 or Na2S2O7 [Rhodococcus globerulus]; Na2S (activates, (Z)-phenylacetaldoxime dehydration, 1 mM, 8.35fold) [Rhodococcus globerulus]; Na2S2O4 (activates, (Z)-phenylacetaldoxime dehydration, 1 mM, 8.13fold) [Rhodococcus globerulus]; Na2S2O5 (activates, (Z)-phenylacetaldoxime dehydration, 1 mM, 5.84fold) [Rhodococcus globerulus]; Na2SO3 (activates, (Z)-phenylacetaldoxime dehydration, 1 mM, 7.51fold) [Rhodococcus globerulus]; reducing reagent (requirement, activates) [Rhodococcus globerulus]; riboflavin (1 mM, 1.1fold activation in presence of Na2S, 4.2fold in absence of Na2S) [Rhodococcus globerulus]; thioglycerol (activates, (Z)-phenylacetaldoxime dehydration, 1 mM, 4.06fold) [Rhodococcus globerulus]; vitamin K3 (activates) [Rhodococcus globerulus]
Inhibitors (-): 1,2,3-benzenetriol (slight inhibition) [Rhodococcus globerulus]; Cd2+ (strong inhibition at 1 mM, activates at 0.1 mM) [Rhodococcus globerulus]; Co2+ (strong inhibition at 1 mM, activates at 0.1 mM) [Rhodococcus globerulus]; Cu+ (strong inhibition at 1 mM, activates at 0.1 mM) [Rhodococcus globerulus]; Cu2+ (strong inhibition at 1 mM, activates at 0.1 mM) [Rhodococcus globerulus]; dimethylphenylenediamine (slight inhibition) [Rhodococcus globerulus]; guaiacol (slight inhibition) [Rhodococcus globerulus]; heavy metal ion (1 mM) [Rhodococcus globerulus]; miconazole (slight inhibition) [Rhodococcus globerulus]; not inhibited by hydrazine, KCN, NaN3, and NH2OH [Rhodococcus globerulus]; nitroblue tetrazolium (slight inhibition) [Rhodococcus globerulus]; p-phenylenediamine (slight inhibition) [Rhodococcus globerulus]; phenazine methosulfate (slight inhibition) [Rhodococcus globerulus]; phenylhydrazine (inhibits dehydration of (Z)-3-phenylpropionaldoxime, but not of (E/Z)-n-valeraldoxime) [Rhodococcus globerulus]; sulfhydryl reagent (1 mM) [Rhodococcus globerulus]; tetramethylphenylenediamine (slight inhibition) [Rhodococcus globerulus]; Tiron (inhibits dehydration of (Z)-3-phenylpropionaldoxime, but not of (E/Z)-n-valeraldoxime) [Rhodococcus globerulus]; trimethylhydroquinone (slight inhibition) [Rhodococcus globerulus]; Zn2+ (strong inhibition at 1 mM, activates at 0.1 mM) [Rhodococcus globerulus]
KM: Km for the activating Na2S is 0.0408 mM [Rhodococcus globerulus]; 1.13 mM for (E/Z)-n-valeraldoxime (pH 7, 30°C) [Rhodococcus globerulus]; 1.13 mM for (E/Z)-cyclohexanecarboxaldehyde oxime (pH 7, 30°C) [Rhodococcus globerulus]; 1.4 mM for (Z)-phenylacetaldoxime (pH 7, 30°C) [Rhodococcus globerulus]; 1.73 mM for (E/Z)-n-butyraldoxime (pH 7, 30°C) [Rhodococcus globerulus]; 2.31 mM for (Z)-3-phenylpropionaldoxime (pH 7, 30°C) [Rhodococcus globerulus]; 2.94 mM for (E/Z)-n-capronaldoxime (pH 7, 30°C) [Rhodococcus globerulus]; 3.23 mM for (E/Z)-mandelaldoxime (pH 7, 30°C) [Rhodococcus globerulus]; 3.91 mM for (E/Z)-indoleacetaldoxime (pH 7, 30°C) [Rhodococcus globerulus]; 3.97 mM for (E/Z)-isovaleraldoxime (pH 7, 30°C) [Rhodococcus globerulus]; 5.13 mM for (E/Z)-propionaldoxime (pH 7, 30°C) [Rhodococcus globerulus]; 5.54 mM for (E/Z)-isobutyraldoxime (pH 7, 30°C) [Rhodococcus globerulus]; 6.76 mM for (E/Z)-isocapronaldoxime (pH 7, 30°C) [Rhodococcus globerulus]; 11.9 mM for (E/Z)-2-phenylpropionaldoxime (pH 7, 30°C) [Rhodococcus globerulus]; 20 mM for (E)-pyridine-3-aldoxime (pH 7, 30°C) [Rhodococcus globerulus]
Specific activity: 0.0879 µmol/min/mg (pH 7, 30°C, wild-type OxdRG, (Z)-phenylacetaldoxime as substrate, in presence of 1 mM Na2S) [Rhodococcus globerulus]; 2.18 µmol/min/mg (pH 7, 30°C, recombinant OxdRG, (Z)-phenylacetaldoxime as substrate, in presence of 1 mM Na2S) [Rhodococcus globerulus]
Subunits: dimer (2 * 42000, wild-type OxdRG, SDS-PAGE, 2 * 39892, calculated from the sequence) [Rhodococcus globerulus]
Molecular weight: 39892 Da (2 * 42000, wild-type OxdRG, SDS-PAGE, 2 * 39892, calculated from the sequence) [Rhodococcus globerulus]; 42000 Da (2 * 42000, wild-type OxdRG, SDS-PAGE, 2 * 39892, calculated from the sequence) [Rhodococcus globerulus]; 76200 Da (wild-type OxdRG, gel filtration) [Rhodococcus globerulus]
pH optimum: 8 (0.1 M potassium phosphate buffer) [Rhodococcus globerulus]
Temperature optimum: 30 °C (around, 0.1 M potassium phosphate buffer, pH 8) [Rhodococcus globerulus]
Thermal stability: 40 °C (30 min, 0.1 M potassium phosphate buffer, pH 8, 35% loss of activity) [Rhodococcus globerulus]
Cloning: oxd gene, overexpression in Escherichia coli JM109, sequencing, gene cluster organisation [Rhodococcus globerulus]
Purification: wild-type OxdRG: 104fold, recombinant OxdRG expressed in Escherichia coli JM109: 14.9fold [Rhodococcus globerulus]
Application: synthesis (may be a useful biocatalyst for the production of various nitriles from the corresponding aldoximes) [Rhodococcus globerulus]
Names used: alkylaldoxime dehydratase [Rhodococcus globerulus]; OxdRG [Rhodococcus globerulus]

Oinuma, K.; Ohta, T.; Konishi, K.; Hashimoto, Y.; Higashibata, H.; Kitagawa, T.; Kobayashi, M. Heme environment in aldoxime dehydratase involved in carbon-nitrogen triple bond synthesis (2004), FEBS Lett., 568, 44-48.
Organisms: Pseudomonas chlororaphis, Pseudomonas chlororaphis B23
Protein: B23 [Pseudomonas chlororaphis, Pseudomonas chlororaphis B23]
Cofactors: heme (ferric heme is six-coordinate low spin, whereas the ferrous heme is five-coordinate high-spin. Characterization of the heme environment in OxdA using resonance Raman spectroscopy) [Pseudomonas chlororaphis]
Purification: recombinant [Pseudomonas chlororaphis]
Names used: OxdA [Pseudomonas chlororaphis]

Oinuma, K.; Kumita, H.; Ohta, T.; Konishi, K.; Hashimoto, Y.; Higashibata, H.; Kitagawa, T.; Shiro, Y.; Kobayashi, M. Stopped-flow spectrophotometric and resonance Raman analyses of aldoxime dehydratase involved in carbon-nitrogen triple bond synthesis (2005), FEBS Lett., 579, 1394-1398.
Organisms: Pseudomonas chlororaphis, Pseudomonas chlororaphis B23
Protein: B23 [Pseudomonas chlororaphis, Pseudomonas chlororaphis B23]
Substrates and products: butyraldoxime -> butyronitrile + H2O (the substrate binds to heme forming a hexa-coordinate low-spin heme) [Pseudomonas chlororaphis, Pseudomonas chlororaphis B23]
Cofactors: heme (the substrate binds to heme forming a hexa-coordinate low-spin heme) [Pseudomonas chlororaphis]
Names used: OxdA [Pseudomonas chlororaphis]

Konishi, K.; Ishida, K.; Oinuma, K.; Ohta, T.; Hashimoto, Y.; Higashibata, H.; Kitagawa, T.; Kobayashi, M. Identification of crucial histidines involved in carbon-nitrogen triple bond synthesis by aldoxime dehydratase (2004), J. Biol. Chem., 279, 47619-47625.
Organisms: Pseudomonas chlororaphis, Pseudomonas chlororaphis B23
Protein: B23 [Pseudomonas chlororaphis, Pseudomonas chlororaphis B23]
Substrates and products: butyraldoxime -> butyronitrile + H2O [Pseudomonas chlororaphis, Pseudomonas chlororaphis B23]
Cofactors: heme [Pseudomonas chlororaphis]
Variants: H169A (the heme content and CD spectra in the far-UV region are almost identical to that of wild-type enzyme) [Pseudomonas chlororaphis]; H296A (the heme content and CD spectra in the far-UV region are almost identical to that of wild-type enzyme) [Pseudomonas chlororaphis]; H299A (mutant is unable to bind heme) [Pseudomonas chlororaphis]; H299A (the heme content and CD spectra in the far-UV region are almost identical to that of wild-type enzyme) [Pseudomonas chlororaphis]; H320A (mutation does not affect the overall structure of OxdA but causes loss of its ability of carbon-nitrogen triple bond synthesis and a lower shift of the Fe-C stretching band in the Raman spectrum for the CO-bound form) [Pseudomonas chlororaphis]; H320A (the heme content and CD spectra in the far-UV region are almost identical to that of wild-type enzyme) [Pseudomonas chlororaphis]; H338A (the heme content and CD spectra in the far-UV region are almost identical to that of wild-type enzyme) [Pseudomonas chlororaphis]
Names used: OxdA [Pseudomonas chlororaphis]

Kobayashi, K.; Pal, B.; Yoshioka, S.; Kato, Y.; Asano, Y.; Kitagawa, T.; Aono, S. Spectroscopic and substrate binding properties of heme-containing aldoxime dehydratases, OxdB and OxdRE (2006), J. Inorg. Biochem., 100, 1069-1074.
Organisms: Bacillus sp. (in: Bacteria), Bacillus sp. (in: Bacteria) OxB-1, Rhodococcus sp.
Substrates and products: an aliphatic aldoxime -> an aliphatic nitrile + H2O [Bacillus sp. (in: Bacteria), Rhodococcus sp., Bacillus sp. (in: Bacteria) OxB-1]
Cloning: overexpression in Escherichia coli as his tagged fusion protein at the N-terminus [Bacillus sp. (in: Bacteria), Rhodococcus sp.]
Purification: by using a Co2+-loaded metal-ion chelating TALON column [Bacillus sp. (in: Bacteria), Rhodococcus sp.]
Names used: aliphatic aldoxime dehydratase [Bacillus sp. (in: Bacteria), Rhodococcus sp.]; OXD [Bacillus sp. (in: Bacteria), Rhodococcus sp.]; OxdB [Bacillus sp. (in: Bacteria)]; OxdRE [Rhodococcus sp.]

Konishi, K.; Ohta, T.; Oinuma, K.; Hashimoto, Y.; Kitagawa, T.; Kobayashi, M. Discovery of a reaction intermediate of aliphatic aldoxime dehydratase involving heme as an active center (2006), Proc. Natl. Acad. Sci. USA, 103, 564-568.
Organisms: Pseudomonas chlororaphis, Pseudomonas chlororaphis B23
Protein: B23 [Pseudomonas chlororaphis, Pseudomonas chlororaphis B23]
Substrates and products: an aliphatic aldoxime -> an aliphatic nitrile + H2O [Pseudomonas chlororaphis, Pseudomonas chlororaphis B23]; butyraldoxime -> butyronitrile + H2O (product: addition of 200 mM butyraldoxime to ferrous OxdA yields a longlived OxdA-substrate complex, named OS-II) [Pseudomonas chlororaphis, Pseudomonas chlororaphis B23]; n-butyraldoxime -> n-butyronitrile + H2O (reaction intermediate of the heme-containing enzyme with a highly oxidized heme that is formed concomitantly upon direct binding of the substrate, heme directly activates the organic substrate) [Pseudomonas chlororaphis, Pseudomonas chlororaphis B23]
Cofactors: heme (heme directly activates the organic substrate) [Pseudomonas chlororaphis]
Cloning: overexpression in Escherichia coli [Pseudomonas chlororaphis]
Purification: by ammonium sulfate fractionation and DEAE-Sephacel, TSK gel Butyl-Toyopearl 650M and Cellulofine HAp column chromatography [Pseudomonas chlororaphis]
Application: industry (production of nitriles) [Pseudomonas chlororaphis]
Names used: aliphatic aldoxime dehydratase [Pseudomonas chlororaphis]; OXD [Pseudomonas chlororaphis]; OxdA [Pseudomonas chlororaphis]

Kato, Y.; Asano, Y. Molecular and enzymatic analysis of the "aldoxime-nitrile pathway" in the glutaronitrile degrader Pseudomonas sp. K-9 (2006), Appl. Microbiol. Biotechnol., 70, 92-101.
Organisms: Pseudomonas sp., Pseudomonas sp. K-9
Protein: oxd (Q4W7T3) (K-9) [Pseudomonas sp., Pseudomonas sp. K-9]
Substrates and products: (E/Z)-2-phenylpropionaldoxime -> 2-phenylpropionitrile + H2O [Pseudomonas sp., Pseudomonas sp. K-9]; (E/Z)-3-phenylpropionaldoxime -> 3-phenylpropionitrile + H2O [Pseudomonas sp.]; (E/Z)-4-phenybutyraldoxime -> 4-phenybutyrnitrile + H2O [Pseudomonas sp.]; (E/Z)-cyclohexanecarboxaldehyde oxime -> cyclohexanenitrile + H2O [Pseudomonas sp.]; (E/Z)-isobutyraldoxime -> isobutyrnitrile + H2O [Pseudomonas sp.]; (E/Z)-isovaleraldoxime -> isovalernitrile + H2O [Pseudomonas sp.]; (E/Z)-n-butyraldoxime -> n-butyrnitrile + H2O [Pseudomonas sp.]; (E/Z)-n-capronaldoxime -> n-capronnitrile + H2O [Pseudomonas sp.]; (E/Z)-n-valeraldoxime -> n-valernitrile + H2O [Pseudomonas sp.]; (E/Z)-propionaldoxime -> propionitrile + H2O [Pseudomonas sp., Pseudomonas sp. K-9]; (Z)-3-phenylpropionaldoxime -> 3-phenylpropiononitrile + H2O [Pseudomonas sp., Pseudomonas sp. K-9]; (Z)-phenylacetaldoxime -> phenylacetonitrile + H2O [Pseudomonas sp., Pseudomonas sp. K-9]; an aliphatic aldoxime -> an aliphatic nitrile + H2O [Pseudomonas sp., Pseudomonas sp. K-9]
Metals and ions: Ag+ (inhibitory) [Pseudomonas sp.]; Co2+ (inhibitory) [Pseudomonas sp.]; Cr3+ (inhibitory) [Pseudomonas sp.]; Cu+ (inhibitory) [Pseudomonas sp.]; Fe3+ (inhibitory) [Pseudomonas sp.]; Pb2+ (inhibitory) [Pseudomonas sp.]
Inhibitors (-): KCN [Pseudomonas sp.]; NH2OH [Pseudomonas sp.]; phenylhydrazine [Pseudomonas sp.]; Z-phenylacetaldoxime [Pseudomonas sp.]
KM: 0.538 mM for (E/Z)-isobutyraldoxime [Pseudomonas sp.]; 0.778 mM for (E/Z)-propionaldoxime [Pseudomonas sp.]; 0.882 mM for (E/Z)-4-phenybutyraldoxime [Pseudomonas sp.]; 0.975 mM for (Z)-3-phenylpropionaldoxime [Pseudomonas sp.]; 0.991 mM for (Z)-phenylacetaldoxime [Pseudomonas sp.]; 1.33 mM for (E/Z)-isovaleraldoxime [Pseudomonas sp.]; 2.16 mM for (E/Z)-n-butyraldoxime [Pseudomonas sp.]; 3.12 mM for (E/Z)-n-capronaldoxime [Pseudomonas sp.]; 3.78 mM for (E/Z)-n-valeraldoxime [Pseudomonas sp.]; 4.07 mM for (E/Z)-2-phenylpropionaldoxime [Pseudomonas sp.]; 5.96 mM for (E/Z)-cyclohexanecarboxaldehydeoxime [Pseudomonas sp.]
Subunits: dimer (2 * 42500, gel filtration) [Pseudomonas sp.]
Molecular weight: 42500 Da (2 * 42500, gel filtration) [Pseudomonas sp.]; 44510 Da (sequence) [Pseudomonas sp.]; 85000 Da (SDS-PAGE) [Pseudomonas sp.]
pH optimum: 7 [Pseudomonas sp.]
Temperature optimum: 20-30 °C [Pseudomonas sp.]
pH stability: 5.5-6.5 [Pseudomonas sp.]
Thermal stability: 30 °C (above 30°C) [Pseudomonas sp.]
Cloning: overexpression in Escherichia coli as His tagged fusion protein at the N-terminus, and as tagged fusion protein at the C-terminus [Pseudomonas sp.]
Purification: by using a TALON column [Pseudomonas sp.]
Names used: aliphatic aldoxime dehydratase [Pseudomonas sp.]; OXD [Pseudomonas sp.]; OxdK [Pseudomonas sp.]

Sawai, H.; Sugimoto, H.; Kato, Y.; Asano, Y.; Shiro, Y.; Aono, S. X-ray crystal structure of michaelis complex of aldoxime dehydratase (2009), J. Biol. Chem., 284, 32089-32096.
Organisms: Rhodococcus erythropolis
Protein: oxd (Q76K71)
Natural substrates and products: alkylaldoxime -> alkylnitrile + H2O
Substrates and products: (Z)-phenylacetaldoxime -> phenylacetonitrile + H2O; butyraldoxime -> butyronitrile + H2O; propionaldoxime -> propionitrile + H2O
Cofactors: heme (each monomer contains one heme molecule)
kcat: 5.1 s-1 for (Z)-phenylacetaldoxime (mutant enzyme H320A, pH 7.0, 30°C); 6.8 s-1 for (Z)-phenylacetaldoxime (mutant enzyme E143Q, pH 7.0, 30°C); 11.1 s-1 for (Z)-phenylacetaldoxime (mutant enzyme S219A, pH 7.0, 30°C); 15.7 s-1 for (Z)-phenylacetaldoxime (mutant enzyme F306A, pH 7.0, 30°C); 17.2 s-1 for (Z)-phenylacetaldoxime (mutant enzyme R178Q, pH 7.0, 30°C); 47.3 s-1 for (Z)-phenylacetaldoxime (wild-type enzyme, pH 7.0, 30°C)
Variants: E143Q (loss in enzymatic activity, 14% of the wild-type); F306A (loss in enzymatic activity, 33% of the wild-type); H320A (loss in enzymatic activity, 11% of the wild-type); R178Q (loss in enzymatic activity, 36% of the wild-type); S219A (loss in enzymatic activity, 23% of the wild-type)
Subunits: homodimer (each monomer contains one heme molecule)
Crystal structure: 18% (w/v) PEG 4000, 0.075 M sodium cacodylate, 0.1 M magnesium acetate, pH 7.4, vapor diffusion, hanging drop, temperature 293 K, crystal structure of substrate-free form of aldoxime dehydratase, resolution 1.79 A, space group P1211, aldoxime dehydratase (OxdRE) in complex with propionaldoxime (soaked crystal), resolution 1.6 A, aldoxime dehydratase (OxdRE) in complex with butyraldoxime (co-crystal), resolution 2.5 A, aldoxime dehydratase (OxdRE) in complex with butyraldoxime (soaked crystal), resolution 1.8 A
Cloning: expression in Escherichia coli
Application: biotechnology (nitrile compounds are important intermediates in some industrial processes to produce nylon and acrylic fibers, insecticides, and pharmaceuticals. A more environmentally benign process of aldoxime dehydration is needed, for which a biological dehydration of aldoxime is a possible candidate)
Names used: aldoxime dehydratase; OXD

Pinakoulaki, E.; Koutsoupakis, C.; Sawai, H.; Pavlou, A.; Kato, Y.; Asano, Y.; Aono, S. Aldoxime dehydratase: probing the heme environment involved in the synthesis of the carbon-nitrogen triple bond (2011), J. Phys. Chem. B, 115, 13012-13018.
Organisms: Rhodococcus sp.
Cofactors: heme (one heme molecule per subunit)
Subunits: homodimer
Names used: OXD; OxdRE

Pan, X.L.; Cui, F.C.; Liu, W.; Liu, J.Y. QM/MM study on the catalytic mechanism of heme-containing aliphatic aldoxime dehydratase (2012), J. Phys. Chem. B, 116, 5689-5693.
Organisms: Pseudomonas chlororaphis, Pseudomonas chlororaphis B23
Protein: oxdA (Q7WSJ4) [Pseudomonas chlororaphis, Pseudomonas chlororaphis B23]
Natural substrates and products: (E/Z)-isocapronaldoxime -> isocaprononitrile + H2O [Pseudomonas chlororaphis, Pseudomonas chlororaphis B23]
Cofactors: heme [Pseudomonas chlororaphis]
Names used: OXD [Pseudomonas chlororaphis]

Liao, R.Z.; Thiel, W. Why is the oxidation state of iron crucial for the activity of heme-dependent aldoxime dehydratase? A QM/MM study (2012), J. Phys. Chem. B, 116, 9396-9408.
Organisms: Rhodococcus sp.
Substrates and products: (E)-acetaldoxime -> ?; (Z)-acetaldoxime -> ? (preferred substrate)
Cofactors: heme (the heme-containing enzyme utilizes the ferrous rather than the ferric ion to catalyze the synthesis of nitriles)
Variants: H299A (the mutation leads to the loss of the ability to bind heme, thus becoming inactive)
Subunits: homodimer
Names used: OxdRE

Nomura, J.; Hashimoto, H.; Ohta, T.; Hashimoto, Y.; Wada, K.; Naruta, Y.; Oinuma, K.; Kobayashi, M. Crystal structure of aldoxime dehydratase and its catalytic mechanism involved in carbon-nitrogen triple-bond synthesis (2013), Proc. Natl. Acad. Sci. USA, 110, 2810-2815.
Organisms: Pseudomonas chlororaphis, Pseudomonas chlororaphis B23
Protein: oxdA (Q7WSJ4) [Pseudomonas chlororaphis, Pseudomonas chlororaphis B23]
Natural substrates and products: (E/Z)-n-butyraldoxime -> n-butyronitrile + H2O [Pseudomonas chlororaphis, Pseudomonas chlororaphis B23]
Cofactors: heme [Pseudomonas chlororaphis]
Variants: E143A (the mutant shows about wild type enzyme activity) [Pseudomonas chlororaphis]; E143A/R178A (the mutant shows 29.4% activity compared to the wild type enzyme) [Pseudomonas chlororaphis]; H169A (the mutant shows 123% activity compared to the wild type enzyme) [Pseudomonas chlororaphis]; H296A (the mutant shows 141% activity compared to the wild type enzyme) [Pseudomonas chlororaphis]; H320A (the mutant shows 0.137% activity compared to the wild type enzyme) [Pseudomonas chlororaphis]; N279A (the mutant shows 53.1% activity compared to the wild type enzyme) [Pseudomonas chlororaphis]; Q221A (the mutant shows about wild type enzyme activity) [Pseudomonas chlororaphis]; R178A (the mutant exhibits 19.1% of wild type activity and 1.62% of wild type heme content) [Pseudomonas chlororaphis]; S174A (the mutant shows about wild type enzyme activity) [Pseudomonas chlororaphis]; S219A (the mutant has completely lost activity despite unaffected heme content) [Pseudomonas chlororaphis]; S219C (the mutant shows 2.01% activity compared to the wild type enzyme) [Pseudomonas chlororaphis]; S219T (the mutant shows 26.1% activity compared to the wild type enzyme) [Pseudomonas chlororaphis]; Y234A (the mutant shows 170% activity compared to the wild type enzyme) [Pseudomonas chlororaphis]
Crystal structure: hanging drop vapor diffusion method, using 100 mM CAPSO (pH 9.4), 2.0 M ammonium sulfate, and 12% (v/v) glycerol [Pseudomonas chlororaphis]
Cloning: expressed in Escherichia coli BL21-CodonPlus(DE3)-RIL cells [Pseudomonas chlororaphis]
Names used: OxdA [Pseudomonas chlororaphis]

Miao, Y.; Metzner, R.; Asano, Y. Kemp elimination catalyzed by naturally occurring aldoxime dehydratases (2017), ChemBioChem, 18, 451-454 .
Organisms: Bacillus sp. OxB-1, Pseudomonas chlororaphis, Rhodococcus sp. N-771
Protein: A0A0A8JIJ3 [Bacillus sp. OxB-1]; oxdA (Q7WSJ4) [Pseudomonas chlororaphis]; oxd (Q76K71) [Rhodococcus sp. N-771]
Substrates and products: 5-nitro-1,2-benzoxazole -> 2-hydroxy-5-nitrobenzonitrile [Pseudomonas chlororaphis, Bacillus sp. OxB-1, Rhodococcus sp. N-771]
Cofactors: heme (the heme iron after purification is primarily in the ferric form. For Kemp elimination, the enzymatic rate over background with ferrous enzyme is approximately 10fold higher than for ferric enzyme) [Pseudomonas chlororaphis, Bacillus sp. OxB-1, Rhodococcus sp. N-771]
KM: 0.15 mM for 5-nitro-1,2-benzoxazole (ferrous oxidation state, pH 7.0, 23°C) [Pseudomonas chlororaphis]; 0.26 mM for 5-nitro-1,2-benzoxazole (ferrous oxidation state, pH 7.0, 23°C) [Rhodococcus sp. N-771]; 0.55 mM for 5-nitro-1,2-benzoxazole (ferric oxidation state, pH 7.0, 23°C) [Bacillus sp. OxB-1]; 0.56 mM for 5-nitro-1,2-benzoxazole (ferric oxidation state, pH 7.0, 23°C) [Rhodococcus sp. N-771]; 0.81 mM for 5-nitro-1,2-benzoxazole (ferric oxidation state, pH 7.0, 23°C) [Pseudomonas chlororaphis]; 0.84 mM for 5-nitro-1,2-benzoxazole (ferrous oxidation state, pH 7.0, 23°C) [Bacillus sp. OxB-1]
kcat: 0.08 s-1 for 5-nitro-1,2-benzoxazole (ferric oxidation state, pH 7.0, 23°C) [Rhodococcus sp. N-771]; 0.14 s-1 for 5-nitro-1,2-benzoxazole (ferric oxidation state, pH 7.0, 23°C) [Bacillus sp. OxB-1]; 0.18 s-1 for 5-nitro-1,2-benzoxazole (ferric oxidation state, pH 7.0, 23°C) [Pseudomonas chlororaphis]; 9.58 s-1 for 5-nitro-1,2-benzoxazole (ferrous oxidation state, pH 7.0, 23°C) [Bacillus sp. OxB-1]; 9.97 s-1 for 5-nitro-1,2-benzoxazole (ferrous oxidation state, pH 7.0, 23°C) [Pseudomonas chlororaphis]; 17.03 s-1 for 5-nitro-1,2-benzoxazole (ferrous oxidation state, pH 7.0, 23°C) [Rhodococcus sp. N-771]
kcat/KM: 0.143 mM-1 s-1 for 5-nitro-1,2-benzoxazole (ferric oxidation state, pH 7.0, 23°C) [Rhodococcus sp. N-771]; 0.216 mM-1 s-1 for 5-nitro-1,2-benzoxazole (ferric oxidation state, pH 7.0, 23°C) [Pseudomonas chlororaphis]; 0.227 mM-1 s-1 for 5-nitro-1,2-benzoxazole (ferric oxidation state, pH 7.0, 23°C) [Bacillus sp. OxB-1]; 11.46 mM-1 s-1 for 5-nitro-1,2-benzoxazole (ferrous oxidation state, pH 7.0, 23°C) [Bacillus sp. OxB-1]; 65.57 mM-1 s-1 for 5-nitro-1,2-benzoxazole (ferrous oxidation state, pH 7.0, 23°C) [Rhodococcus sp. N-771]; 66.34 mM-1 s-1 for 5-nitro-1,2-benzoxazole (ferrous oxidation state, pH 7.0, 23°C) [Pseudomonas chlororaphis]
Variants: F289A (about 45% of wild-type activity) [Bacillus sp. OxB-1]; H282A (about 5% of wild-type activity) [Bacillus sp. OxB-1]; H306A (about 3% of wild-type activity) [Bacillus sp. OxB-1]; L128A (about 30% of wild-type activity) [Bacillus sp. OxB-1]; Q204A (activity similar to wild-type) [Bacillus sp. OxB-1]; T202A (about 20% of wild-type activity in absence, 50% in presence of dithionite) [Bacillus sp. OxB-1]
Cloning: expression in Escherichia coli [Pseudomonas chlororaphis, Bacillus sp. OxB-1, Rhodococcus sp. N-771]
Application: synthesis (enzyme is able to catalyze the non-natural Kemp elimination reaction) [Pseudomonas chlororaphis, Bacillus sp. OxB-1, Rhodococcus sp. N-771]
Names used: OxdB [Bacillus sp. OxB-1]